A human disease entry

Genes
* SLC12A2 (solute carrier family 12 member 2)

Name of this disease: Kilquist syndrome
KEGG disease H02934
Category: Congenital malformation

Kilquist syndrome (KILQS) is a novel autosomal recessive syndrome characterized by global developmental delay, sensorineural hearing loss, gastrointestinal abnormalities, and absent salivation. It has been reported that loss of function mutations in SLC12A2 cause KILQS. SLC12A2 encodes for sodium, potassium, and chloride transporter in the basolateral membrane of secretory epithelia.

Classification
* Human diseases in ICD-11 classification > 20 Developmental anomalies > LD90  Conditions with disorders of intellectual development as a relevant clinical feature

Cross-references
* ICD-11: LD90.Y
* OMIM: 619080

References
* Macnamara EF et al. Kilquist syndrome: A novel syndromic hearing loss disorder caused by homozygous deletion of SLC12A2. Hum Mutat 40:532-538 (2019) doi:10.1002/humu.23722
